RHEA:24552: 5alpha-cholestan-3-one + NADP(+) = cholest-4-en-3-one + NADPH + H(+)

Left side:
- 5alpha-cholestan-3-one [5α-cholestan-3-one]: CHEBI:17762; formula C27H46O, charge 0; SMILES CC(C)CCC[C@@H](C)[C@H]1CC[C@H]2[C@@H]3CC[C@H]4CC(=O)CC[C@]4(C)[C@H]3CC[C@]12C
- NADP(+) [NADP(3−)]: CHEBI:58349; formula C21H25N7O17P3, charge -3; SMILES NC(=O)c1ccc[n+]([C@@H]2O[C@H](COP(=O)([O-])OP(=O)([O-])OC[C@H]3O[C@@H](n4cnc5c(N)ncnc54)[C@H](OP(=O)([O-])[O-])[C@@H]3O)[C@@H](O)[C@H]2O)c1
Right side:
- cholest-4-en-3-one: CHEBI:16175; formula C27H44O, charge 0; SMILES CC(C)CCC[C@@H](C)[C@H]1CC[C@H]2[C@@H]3CCC4=CC(=O)CC[C@]4(C)[C@H]3CC[C@]12C
- NADPH [NADPH(4−)]: CHEBI:57783; formula C21H26N7O17P3, charge -4; SMILES NC(=O)C1=CN([C@@H]2O[C@H](COP(=O)([O-])OP(=O)([O-])OC[C@H]3O[C@@H](n4cnc5c(N)ncnc54)[C@H](OP(=O)([O-])[O-])[C@@H]3O)[C@@H](O)[C@H]2O)C=CC1
- H(+) [hydron]: CHEBI:15378; formula H, charge 1; SMILES [H+]
Reaction SMILES (left to right): [H][C@@]12CC[C@]3([H])[C@]([H])(CC[C@@]4(C)[C@@]3([H])CC[C@]4([H])[C@H](C)CCCC(C)C)[C@@]1(C)CCC(=O)C2.NC(=O)C1=CC=C[N+]([C@@H]2O[C@H](COP(=O)([O-])OP(=O)([O-])OC[C@H]3O[C@@H](N4C=NC5=C4N=CN=C5N)[C@H](OP(=O)([O-])[O-])[C@@H]3O)[C@@H](O)[C@H]2O)=C1>>[H][C@@]12CCC3=CC(=O)CC[C@]3(C)[C@@]1([H])CC[C@@]1(C)[C@@]2([H])CC[C@]1([H])[C@H](C)CCCC(C)C.NC(=O)C1=CN([C@@H]2O[C@H](COP(=O)([O-])OP(=O)([O-])OC[C@H]3O[C@@H](N4C=NC5=C4N=CN=C5N)[C@H](OP(=O)([O-])[O-])[C@@H]3O)[C@@H](O)[C@H]2O)C=CC1.[H+]
Status: approved, chemically balanced.
Gene Ontology function: GO:0047751 3-oxo-5-alpha-steroid 4-dehydrogenase (NADP+) activity
Cross-references: MetaCyc CHOLESTENONE-5-ALPHA-REDUCTASE-RXN; KEGG R02610
Specific form of: a 3-oxo-5alpha-steroid + NADP(+) = a 3-oxo-Delta(4)-steroid + NADPH + H(+) (RHEA:54384)

Literature: PMID:22822057
